Reaction: H2O + Lys-Phe-Tyr <-> Lysine + Phe-Tyr (SABIO-RK)

Lactococcus lactis subsp. cremoris: membrane alanyl aminopeptidase (EC 3.4.11.2), pepN (P0C2T8). Source: A study of the substrate specificity of aminopeptidase N from Lactococcus lactis subsp. cremoris Wg2 (PMID 8579823).
  - H2O + Lys-Phe-Tyr => Lysine + Phe-Tyr; recombinant; pH 7.2, 36 °C; Km(Lys-Phe-Tyr) 0.00023 M, concentration(unknown compound) 6.667e-09 katal l^-1, concentration(Lys-Phe-Tyr) 0 to 0.001 M